NUDT1
Type: protein
Organism: Homo sapiens
Identifier: P36639
Protein name: Oxidized purine nucleoside triphosphate hydrolase

Curated causal relations that act on it:
1. SKP2 (S-phase kinase-associated protein 2) destabilizes NUDT1 by binding.
  Evidence (PMID 28947420; Homo sapiens, Mel-CV cell): Here, we report that MTH1 is regulated by polyubiquitination mediated by the E3 ligase Skp2. In melanoma cells, MTH1 was upregulated commonly mainly due to its improved stability caused by K63-linked polyubiquitination. Although Skp2 along with other components of the Skp1-Cullin-F-box (SCF) ubiquitin ligase complex was physically associated with MTH1, blocking the SCF function ablated MTH1 ubiquitination and expression. Conversely, overexpressing Skp2-elevated levels of MTH1 associated with an increase in its K63-linked ubiquitination.
2. Cullin 1-RBX1-Skp1 (complex: RBX1, SKP1, CUL1) destabilizes NUDT1 by polyubiquitination.
  Evidence (PMID 28947420; Homo sapiens, Mel-CV cell): Here, we report that MTH1 is regulated by polyubiquitination mediated by the E3 ligase Skp2. In melanoma cells, MTH1 was upregulated commonly mainly due to its improved stability caused by K63-linked polyubiquitination. Although Skp2 along with other components of the Skp1-Cullin-F-box (SCF) ubiquitin ligase complex was physically associated with MTH1, blocking the SCF function ablated MTH1 ubiquitination and expression. Conversely, overexpressing Skp2-elevated levels of MTH1 associated with an increase in its K63-linked ubiquitination.